Pathway: dimethylallyl diphosphate biosynthesis
Organism: Aquifex aeolicus (strain VF5)

Class: Isoprenoid biosynthesis

Sub-pathway: dimethylallyl diphosphate from (2E)-4-hydroxy-3-methylbutenyl diphosphate
Step 1 of 1: 4-hydroxy-3-methylbut-2-enyl diphosphate reductase, gene ispH (aq_1739), UniProt O67625, EC 1.17.7.4
  isopentenyl diphosphate + 2 oxidized [2Fe-2S]-[ferredoxin] + H2O = (2E)-4-hydroxy-3-methylbut-2-enyl diphosphate + 2 reduced [2Fe-2S]-[ferredoxin] + 2 H(+) [RHEA:24488] PMID:12482608
  dimethylallyl diphosphate + 2 oxidized [2Fe-2S]-[ferredoxin] + H2O = (2E)-4-hydroxy-3-methylbut-2-enyl diphosphate + 2 reduced [2Fe-2S]-[ferredoxin] + 2 H(+) [RHEA:24825] PMID:12482608
  Cofactors: [4Fe-4S] cluster
  Regulation: Highly sensitive to dioxygen.
  Evidence for the pathway: by sequence model
